Relations of Homo sapiens ARID4B in Comparative Toxicogenomics Database, through Pathway Commons
This database curates links between chemicals and genes. Its gene-to-gene pairs are inferred by rule, often only because both genes are linked to the same chemical, so the cited papers may not show a direct effect.

ARID4B is affected by 17beta-estradiol [PMID 22574217]; 2-methylcholine [PMID 21179406]; 4,4'-sulfonyldiphenol [PMID 31601247]; 4-(N-nitrosomethylamino)-1-(3-pyridyl)butan-1-one [PMID 20146248]; CGP 52608 [PMID 28238834]; FR900359 [PMID 37730182]; Lactic Acid [PMID 30851411]; N(alpha)-methyl-L-tryptophan [PMID 31054353]; Silver [PMID 26014281]; Vincristine [PMID 23649840]; Zinc deficiency [PMID 18593933]; acrolein [PMID 32699268, 32845096]; acrylamide [PMID 32763439]; all-trans-retinoic acid [PMID 33167477]; alpha-pinene [PMID 32699268]; benzo[a]pyrene [PMID 20146248]; benzo[a]pyrene diol epoxide I [PMID 19150397, 20018196]; bisphenol A [PMID 31601247]; caffeine [PMID 35688186]; cobalt dichloride [PMID 19376846]; copper(II) sulfate [PMID 19549813]; coumarin [PMID 35688186]; coumestrol [PMID 19167446]; cyclosporin A [PMID 19770486, 25562108]; formaldehyde [PMID 20655997].
ARID4B is affected by fulvestrant [PMID 31601247]; hydrogen peroxide [PMID 21179406]; leflunomide [PMID 28988120]; methyl methanesulfonate [PMID 23649840, 26011545]; ozone [PMID 32699268, 32845096]; ribonucleotide; sodium arsenite [PMID 17879257]; torcetrapib [PMID 23228038]; urethane [PMID 28818685]; valproic acid [PMID 23179753, 25979313, 28001369, 29154799]; volatile organic compound [PMID 32699268]; vorinostat [PMID 27188386].
ARID4B is in a complex with RORA.